4-((methylnitrosoamino)-1-(3-pyridyl)but-1-yl)beta-omega-glucosiduronic acid
Homo sapiens, Comparative Toxicogenomics Database, MeSH C099564

Interactions in context:
- ABCC1 protein results in increased transport of 4-((methylnitrosoamino)-1-(3-pyridyl)but-1-yl)beta-omega-glucosiduronic acid (PMID 17724374)
- ABCC2 protein results in increased transport of 4-((methylnitrosoamino)-1-(3-pyridyl)but-1-yl)beta-omega-glucosiduronic acid (PMID 17724374)
- UGT1A9 protein results in increased chemical synthesis of 4-((methylnitrosoamino)-1-(3-pyridyl)but-1-yl)beta-omega-glucosiduronic acid (PMID 26452127)
- UGT2B17 protein results in increased chemical synthesis of 4-((methylnitrosoamino)-1-(3-pyridyl)but-1-yl)beta-omega-glucosiduronic acid (PMID 26452127)
- UGT2B7 protein results in increased chemical synthesis of 4-((methylnitrosoamino)-1-(3-pyridyl)but-1-yl)beta-omega-glucosiduronic acid (PMID 26452127)
